Pathway figure: Proposed model
Paper: Altered heme-mediated modulation of dendritic cell function in sickle cell alloimmunization. Emmanuelle Godefroy, et al. Haematologica. 2016 Sep;101(9):1028-1038. PMC5060019, Figure 7
Candidate Homo sapiens genes, from OCR of the figure and alias matching: CD83, TLR4, TECR

Caption: Proposed model. Hemin triggers TLR4 on human monocyte derived dendritic cells (moDCs), which leads to inhibition of NF-κB and downstream CD83 in non-alloimmunized sickle cell disease (SCD) patients. On the other hand, this signaling pathway is defective in alloimmunized patients, thereby preventing the inhibition of NF-κB and CD83. Hemin-exposed moDCs derived from non-alloimmunized patients (CD83low) prime naïve T cell to produce lower levels of IFNg than when derived from alloimmunized patients (CD83high). This pathway could, therefore, represent a mechanism by which enhanced inflammation is induced and/or maintained in alloimmunized patients.
